Possible Homo sapiens genes, matched automatically to the figure's text: FANCM, BLM, FAAP24, PART1, FANCC, FANCA, FANCE, FANCI, FANCD2

Caption: Part I) the FA proteins (FANCA, B, C, E, F, G, L, M, T and possibly I) along with FAAPs (FAAP 20/24/100 and MHF1/2) and other known proteins, assure the activity of ubiquitin E3 ligase for the monoubiquitination of FANCD2 and FANCI. Part II) FANCD2 and its paralog FANCI, as a central axis to connect or orchestrate the entire FA signaling pathway. Part III) downstream of Part-II, the remaining FA proteins. Monoubiquitinated FANCD2 and FANCI can be deubiquitinated by USP1, thereby inactivating the pathway. Red arrows indicate the canonical FA pathway. Ub indicates ubiquitination. Part I & III may include many others proteins, which have yet to be recognized. As such, the indefinite nature of FA signaling presents a particular challenge to translational studies utilizing the basic knowledge of FA to promote clinical understanding such as tumor resistance.
Paper: Multifaceted Fanconi Anemia Signaling. Raymond Che, et al. Trends Genet. ;34(3):171-183. PMC5858900, Figure 1
Pathway figure: Multifaceted Fanconi Anemia Signaling
